iECH74115_1262: Extracellular exchange
Organism: Escherichia coli O157:H7 str. EC4115
384 reactions.

Boundary reactions, extracellular space, leaves the system: Core oligosaccharide lipid A diphosphate; Coprogen; Coprogen unloaded (no Fe(III)); L-Carnitine; D-Carnitine; (R)-Propane-1,2-diol; Cytosine; (S)-Propane-1,2-diol; 1,4-alpha-D-glucan; D-Glyceraldehyde; Glycine betaine; 1,5-Diaminopentane; Cu+; 2',3'-Cyclic AMP; Glycerol; (R)-Glycerate; Glycerol 2-phosphate; 2',3'-Cyclic CMP; 2',3'-Cyclic GMP; Glycerol 3-phosphate; Glycolate; GMP; 2',3'-Cyclic UMP; Hydrogen cyanide; 2,3-diaminopropionate; Meso-2,6-Diaminoheptanedioate; 2-Dehydro-3-deoxy-D-gluconate; 3,4-Dihydroxyphenylacetaldehyde; 3 AMP; 3 CMP; Guanosine 3 phosphate; 3-hydroxycinnamic acid; 3-Hydroxypropanoate; 3-(3-hydroxy-phenyl)propionate; 3 UMP; Guanosine; Oxidized glutathione; Reduced glutathione; GTP; Guanine; Hydrogen; Hydrogen peroxide; Hydrogen sulfide; Hepta-acylated core oligosaccharide lipid A (E. coli); Hepta-acylated KDO(2)-lipid (A); Hexadecanoate (n-C16:0); Hexadecenoate (n-C16:1); Mercury charged 2; 4-Aminobutanoate; 4-Hydroxyphenylacetaldehyde; 5-Dehydro-D-gluconate; 5-Methylthio-D-ribose; L-alanine-D-glutamate; L-alanine-D-glutamate-meso-2,6-diaminoheptanedioate; L-Histidine; L-Homoserine; L-alanine-D-glutamate-meso-2,6-diaminoheptanedioate-D-alanine; Cyanate; L-alanine-L-glutamate; Acetate; Acetoacetate; Acetaldehyde; N-Acetyl-D-galactosamine; Hexanoate (n-C6:0); Hypoxanthine; N-Acetyl-D-galactosamine 1-phosphate; D-Cysteine; N-Acetyl-D-glucosamine; N-Acetyl-D-glucosamine 1-phosphate; L-Cysteine; N-Acetyl-D-mannosamine; N-Acetylmuramate; N-Acetylneuraminate; 4-Amino-4-deoxy-L-arabinose modified core oligosaccharide lipid A; L-Idonate; L-Isoleucine; O-Acetyl-L-serine; Cytidine; Adenine; Adenosine; Adenosylcobalamin; IMP; Indole; Myo-Inositol; Silver; Agmatine; Inosine; 2-Oxoglutarate; Deoxyadenosine; Beta-Alanine; Isethionic acid; KDO(2)-lipid IV(A); D-Alanine; DAMP; L-Alanine; D-Lactate; Decanoate (n-C10:0); L-Lactate; Lactose; L-Leucine; KDO(2)-lipid (A); D-Alanyl-D-alanine; D-Allose; Allantoin; AMP; N-Acetyl-D-glucosamine(anhydrous)N-Acetylmuramic acid; L-Arabinose; Arbutin; Aerobactin minus Fe3; Cold adapted KDO(2)-lipid (A); Lipoate; L-Lysine; Aerobactin; DCMP; L-Arginine; L-Lyxose; D-Malate; L-Malate; Maltose; L-Ascorbate; L-Asparagine; Maltohexaose; Arsenite; Deoxycytidine; L-Aspartate; Biotin; Maltopentaose; Maltotriose; Butyrate (n-C4:0); Dodecanoate (n-C12:0); Butanesulfonate; Maltotetraose; D-Mannose; DGMP; Cobinamide; Cadmium; Cys Gly; D-Mannose 6-phosphate; 2(alpha-D-Mannosyl)-D-glycerate; Melibiose; Methanol; D-Methionine; L-Methionine; L-methionine-R-sulfoxide; L-Methionine Sulfoxide; Choline; N,N'-diacetylchitobiose; Citrate; Deoxyguanosine; Chloramphenicol.
Boundary reactions, extracellular space, leaves the system: CMP; Minocycline; Myo-Inositol hexakisphosphate; S-Methyl-L-methionine; D-Mannitol; Core oligosaccharide lipid A; Dihydroxyacetone; Methanesulfonate; DIMP C10H12N4O7P; Nitrous oxide; Nicotinate; Superoxide anion; Octadecanoate (n-C18:0); Octadecenoate (n-C18:1); Octanoate (n-C8:0); Ornithine; Orotate; Phenylacetaldehyde; NMN; Nitric oxide; Nitrite; Phenethylamine; L-Phenylalanine; Nitrate; Deoxyinosine; Novobiocin; (O16 antigen)x4 core oligosaccharide lipid A; Protoheme; (R)-Pantothenate; Propionate (n-C3:0); Dimethyl sulfide; Propanal; Phenylpropanoate; Dimethyl sulfoxide; Phosphonate; L-Proline; L-Prolinylglycine; Dopamine; Psicoselysine; O-Phospho-L-serine; Putrescine; Pyridoxamine; Pyridoxal; Pyridoxine; Pyruvate; Quinate; Alpha-D-Ribose 5-phosphate; Doxorubicin; Rifampin; D-Ribose; L-Rhamnose; DTMP; D-Sorbitol; DUMP; D-Serine; L-Serine; Deoxyuridine; Shikimate; Sulfur dioxide; Sulfite; Spermidine; (enterobacterial common antigen)x4 core oligosaccharide lipid A; Succinate; Sucrose; Phosphoethanolamine KDO(2)-lipid (A); Sulfoacetate; D-tartrate; L-tartrate; Taurine; Enterochelin; Thiocyanate; Thiamin; L-Threonine; Ethanolamine; L-Threonine O-3-phosphate; Thymine; Thymidine; Trimethylamine; Trimethylamine N-oxide; Trehalose; Ethanesulfonate; L-Tryptophan; Thiosulfate; Tetradecanoate (n-C14:0); Tetradecenoate (n-C14:1); Tetracycline; Ethanol; Tyramine; L-Tyrosine; D-Fructose 6-phosphate; Phosphotyrosine; UDP-N-acetyl-D-glucosamine; UDP-N-acetyl-D-galactosamine; UDPglucose; Formaldehyde; UDPgalactose; UDP-D-glucuronate; UMP; Uracil; Urea; Uridine; L-Valine; Xanthine; Xanthosine 5'-phosphate; Xanthosine; D-Xylose; L-Xylulose; Fe(III)dicitrate; Ferric 2,3-dihydroxybenzoylserine; Fe(III)hydroxamate; Fe(III)hydoxamate, unloaded; Ferrichrome; Ferrichrome minus Fe(III); Fe-enterobactin; Generic ferrioxamine-Fe-III; Ferroxamine minus Fe(3); Formate; D-Fructose; Fructoselysine; D-Fructuronate; L-Fucose; Fumarate; Fusidic acid; D-Glucose 1-phosphate; Sn-Glycero-3-phosphocholine; Sn-Glycero-3-phosphoethanolamine; Glycerophosphoglycerol; Sn-Glycero-3-phospho-1-inositol; Glycerophosphoserine; D-Glucose 6-phosphate; D-Galactose; Beta D-Galactose; Alpha-D-Galactose 1-phosphate; D-Galactarate; D-Galactonate; L-Galactonate; Galactitol; D-Galacturonate; D-Glucosamine; D-Glucosamine 6-phosphate; Gamma-butyrobetaine; GDP; D-Gluconate; D-Glucarate; D-Glucuronate; D-Glucuronate 1-phosphate; L-Glutamine; L-Glutamate; Glycine; 2-3-dihydroxybenzoylserine trimer.
Boundary reactions, extracellular space, leaves the system: Tetrathionate; Salmochelin-S4; 4-Hydroxyphenylacetate; D-Tagatose; 4-Aminobenzoate; Oxaloacetate; Salmochelin-S2-Fe-III; Cis-Aconitate; L Cystine; 2-3-dihydroxybenzoylserine trimer-Fe-III; Deoxyribose; Ferrioxamine-B; Tricarballylate; Trithionate; 4-Hydroxy-L-threonine; Ferrioxamine-B-fe; Salmochelin-S4-Fe-III; D-Glycerate 2-phosphate; Ferrioxamine-E-fe; Ferrioxamine-E; Formamide; Phosphoenolpyruvate; Membrane LPS mixture; Salmochelin-SX; 2-Aminoethylphosphonate; N Ribosylnicotinamide; Aminoimidazole-riboside; 1-deoxy-D-xylulose; 3-Phospho-D-glycerate; Isocitrate; O-antigen-x20-core-oligosaccharide-lipid-A; Residual-atoms-of-reaction-DMBZIDSYN; Undecaprenyl diphosphate galactose-rhamnose-mannose-abequose; Salmochelin-S2; Ferrioxamine-G-fe; Undecaprenyl diphosphate galactose-rhamnose-mannose-abequose-acetyl; L-gulonate; 3 Hydroxyphenylacetic acid; Ferrioxamine-G; 4 Hydroxyphenylacetic acid; Diacetyl C4H6O2; Cellobiose; R R 2 3 Butanediol C4H10O2; 1,3-Propanediol; Ribitol; Benzoate; D-Arabitol; Iron; KO-KDO-LIPID A; 3 Nitrotyramine; 6 Aminopenicillanic acid; Penicillin G; Phenylacetic acid; Salicin; D Galactosamine; Raffinose; O6 antigen x4 core oligosaccharide lipid A; D Arabinose.
Boundary reactions, extracellular space, both ways: Copper; H+; H2O; Potassium; Calcium; Cob(I)alamin; Magnesium; Chloride; CO2; Manganese; Co2+; Molybdate; Sodium; Ammonium; Nickel; O2; Phosphate; Selenate; Selenite; Sulfate; Tungstate; Fe2+; Iron (Fe3+); Zinc; D-Glucose.
Boundary reactions, extracellular space, closed by default: Chitobiose.